(deoxyribonucleotide)n:5'-phospho-(deoxyribonucleotide)m ligase (AMP-forming, NMN-forming)
KEGG reaction R00382

## Equation
NAD+ + DNA(n) + 5'-Phospho-DNA(m) <=> AMP + Nicotinamide D-ribonucleotide + DNA(n+m)

## Compounds
NAD+ (C00003, C21H28N7O14P2)
AMP (C00020, C10H14N5O7P)
DNA (C00039, C10H17O8PR2(C5H8O5PR)n)
Nicotinamide D-ribonucleotide (C00455, C11H15N2O8P)
5'-Phospho-DNA (C02128, C10H18O11P2R2(C5H8O5PR)n)

## Substrate-product pairs
NAD+ / AMP (RC00002)
NAD+ / Nicotinamide D-ribonucleotide (RC00002)
DNA / 5'-Phospho-DNA (RC00005)

## Enzymes
DNA ligase (NAD+) (EC 6.5.1.2)
DNA ligase (ATP or NAD+) (EC 6.5.1.6)

## Orthologs
DNA ligase (NAD+) (ligA, ligB, K01972): E. coli ligA, ligB
DNA ligase 1 (LIG1, K10747): human LIG1; budding yeast CDC9; Arabidopsis LIG1, AT1G49250
